Organism: Homo sapiens
Location: Cytoplasm; perinuclear region
General function: Involved in zinc ion binding
Specific function: Adapter protein that plays a role in the assembling of signaling complexes, being a link between ABL kinases and actin cytoskeleton. Can form complex with ABL1 and CBL, thus promoting ubiquitination and degradation of ABL1 or with AKT1 and PAK1, thus mediating AKT1-mediated activation of PAK1. Isoform 6 increases water and sodium absorption in the intestine and gall-bladder
Domains: SH3_1 (PF00018), SH3_2 (PF07653), Sorb (PF02208)

Associated metabolites:
Sodium

Gene Ontology:
Component: intracellular; cell part
Function: ion binding; zinc ion binding; transition metal ion binding; binding; metal ion binding; cation binding

References:
PMID 15815621, PMID 15489334, PMID 18669648, PMID 17924679, PMID 18220336, PMID 9872452, PMID 9211900, PMID 11786189, PMID 12475393, PMID 16125169, PMID 15784622

Protein: Sorbin and SH3 domain-containing protein 2 (gene SORBS2, UniProt O94875, HMDBP09096, locus 4q35.1); also called Arg/Abl-interacting protein 2, ArgBP2, Sorbin